LATS1: innate immunity interactions
Curated in InnateDB. Organism: Homo sapiens.

- APP physically associates with LATS1 (physical association). protein array, PMID 21832049